EC 2.3.1.15: glycerol-3-phosphate 1-O-acyltransferase (BRENDA) (part 8 of 8)
Reaction: acyl-CoA + sn-glycerol 3-phosphate = CoA + 1-acyl-sn-glycerol 3-phosphate

Yu, J.; Loh, K.; Song, Z.Y.; Yang, H.Q.; Zhang, Y.; Lin, S. Update on glycerol-3-phosphate acyltransferases the roles in the development of insulin resistance (2018), Nutr. Diabetes, 8, 34 .
Organisms: Homo sapiens, Mus musculus, Mus musculus C57BL/6J
Function: metabolism (relation between three isoforms GPAT1, 3, and 4 and insulin resistance, overview. GPAT1 preferentially catalyzes saturated fatty acids (FAs) (palmitate or C16:0) and selectively transfers acyl-CoA to the sn-1 position of glycerol 3-phosphate. Subsequently, lysophosphatidic acid, phosphatidic acid, and diacylglycerol are produced in the glycerophospholipid pathway. These intermediate substrates serve as the critical component of the ubiquitous biological membranes and mediate intercellular signal transduction. Mitochondrial GPAT1 is a critical regulator of triacylglycerol metabolism and systemic energy homeostasis) [Mus musculus, Homo sapiens]; metabolism (relation between three isoforms GPAT1, 3, and 4 and insulin resistance, overview. GPAT2 may play an important role in the regulation of reproductive system) [Mus musculus]; metabolism (relation between three isoforms GPAT1, 3, and 4 and insulin resistance, overview. GPAT3 and GPAT4 enzyme activity can be regulated by insulin upon phosphorylation at the Thr and Ser residues) [Homo sapiens]; metabolism (relation between three isoforms GPAT1, 3, and 4 and insulin resistance, overview. GPAT3 and GPAT4 enzyme activity can be regulated by insulin upon phosphorylation at the Thr and Ser residues. Lysophosphatidic acid (LPA) produced by GPAT4 can stimulate mitogenic activity. LPA serves as a mitogen regulating various cellular processes, such as cell proliferation and cytoskeletal reorganization. Like mitochondrial GPAT1, GPAT4 is also associated with hepatic lipid accumulation and contributes to the development of insulin resistance) [Mus musculus]; metabolism (relation between three isoforms GPAT1, 3, and 4 and insulin resistance, overview. GPAT3 is recognized as a major isoform in the adipocytes for the synthesis of triacylglycerol. GPAT3 and GPAT4 enzyme activity can be regulated by insulin upon phosphorylation at the Thr and Ser residues. GPAT3 serves as an enzyme, playing critical roles in dietary lipid absorption, enteric and hepatic lipid homeostasis, as well as entero-endocrine hormone production. GPAT3 has been shown to be involved in the regulation of intestinal lipid metabolism, thyroid-stimulating hormone (TSH) induces lipid production by activating the PPARgamma/AMPK/GPAT3 pathway in a thyroxine-independent manner) [Mus musculus]; metabolism (relation between three isoforms GPAT1, 3, and 4 and insulin resistance, role of GPAT2 in lipid metabolism, overview) [Homo sapiens]; the GPAT/AGPAT family acyltransferases contain four well-conserved domains (motif I-IV), which catalyze the transferase reaction and are involved in binding to the substrate (acyl acceptor, e.g. G3P) [Mus musculus]; the GPAT/AGPAT family acyltransferases contain four well-conserved domains (motif I-IV), which catalyze the transferase reaction and are involved in binding to the substrate (acyl acceptor, e.g., G3P) [Mus musculus, Homo sapiens]; the GPAT/AGPAT family acyltransferases contain four well-conserved domains (motif I-IV), which catalyze the transferase reaction and are involved in binding to the substrate (acyl acceptor, e.g., G3P). GPAT3 probably contains two transmembrane domains, and the active site of GPAT3 is located in the N-terminal domain [Homo sapiens]; the GPAT/AGPAT family acyltransferases contain four wellconserved domains (motif I-IV), which catalyze the transferase reaction and are involved in binding to the substrate (acyl acceptor, e.g. G3P). GPAT4 possesses a series of membrane insertion helices which form hairpin loops in the membrane or monolayer. The active acyltransferase domain is located close to the C-terminus [Homo sapiens]; the N-terminal domain of GPAT2 associates with the active site, which possesses the maximum homology to that of GPAT1. The GPAT/AGPAT family acyltransferases contain four well-conserved domains (motif I-IV), which catalyze the transferase reaction and are involved in binding to the substrate (acyl acceptor, e.g. G3P). The motif IV of GPAT2 is restricted to the mitochondrial membrane, but the remaining acyltransferase motifs are exposed to the cytoplasmic side of the mitochondria [Homo sapiens]
Function: physiological function (GPATs play a pivotal role in the regulation of triglyceride and phospholipid synthesis. GPATs play a critical role in the development of obesity, hepatic steatosis, and insulin resistance. GPAT1 preferentially catalyzes saturated fatty acids (FAs) (palmitate or C16:0) and selectively transfers acyl-CoA to the sn-1 position of glycerol 3-phosphate. Subsequently, lysophosphatidic acid, phosphatidic acid, and diacylglycerol are produced in the glycerophospholipid pathway. Mitochondrial isozyme GPAT1 activity has a huge impact on the regulation of TAG synthesis, is responsible for 30-50% of the total GPAT activity in the liver and approximately 30% of the total activity in the heart. GPAT1 is regulated at the transcriptional and posttranscriptional levels, and is highly expressed in adipose tissues and liver cells. Mitochondrial GPAT1 is a critical regulator of triacylglycerol metabolism and systemic energy homeostasis) [Homo sapiens]; physiological function (GPATs play a pivotal role in the regulation of triglyceride and phospholipid synthesis. GPATs play a critical role in the development of obesity, hepatic steatosis, and insulin resistance. GPAT2 is a murine MILI (mouse Piwi-like)-binding protein and is also involved in the primary biosynthesis of piRNA, which interacts with PIWI. GPAT2 expression is unchanged in fasted or fasted-refed rodents, further implying that GPAT2 is unrelated to triacylglycerol synthesis or energy storage in the liver, and its transcription might not be under the regulation of SREBP1 or ChREBP. GPAT2 may play an important role in the regulation of reproductive system) [Mus musculus]; physiological function (GPATs play a pivotal role in the regulation of triglyceride and phospholipid synthesis. GPATs play a critical role in the development of obesity, hepatic steatosis, and insulin resistance. GPAT3 play a crucial role in lipid formation. GPAT3 plays a critical role in regulating glucose, energy, and lipid homeostasis) [Homo sapiens]; physiological function (GPATs play a pivotal role in the regulation of triglyceride and phospholipid synthesis. GPATs play a critical role in the development of obesity, hepatic steatosis, and insulin resistance. GPAT4 is a positive regulator of body weight) [Homo sapiens]; physiological function (GPATs play a pivotal role in the regulation of triglyceride and phospholipid synthesis. GPATs play a critical role in the development of obesity, hepatic steatosis, and insulin resistance. GPAT4 plays a unique role in triacylglycerol synthesis and maintains systemic energy balance during lactation in inguinal adipose tissue. GPAT4 is a positive regulator of body weight. GPAT4 plays a critical role in triacylglycerol synthesis during development) [Mus musculus]; physiological function (GPATs play a pivotal role in the regulation of triglyceride and phospholipid synthesis. GPATs play a critical role in the development of obesity, hepatic steatosis, and insulin resistance. Isozyme GPAT2 is highly expressed in several cancer types (such as lung, melanoma, breast, and prostate cancer) and cancer-derived human cell lines, in which GPAT2 expression is associated with histological grading of the tumor. The expression level of GPAT2 promotes the proliferation, tumorigenicity, and migration rates of breast tumor cells) [Homo sapiens]; physiological function (GPATs play a pivotal role in the regulation of triglyceride and phospholipid synthesis. GPATs play a critical role in the development of obesity, hepatic steatosis, and insulin resistance. Microsomal GPAT3 catalyzes a broad range of reactions using long-chain acyl-CoA as substrates, including saturated and unsaturated fatty acids. GPAT3 play a crucial role in lipid formation. GPAT3 serves as an enzyme, playing critical roles in dietary lipid absorption, enteric and hepatic lipid homeostasis, as well as entero-endocrine hormone production. GPAT3 plays a critical role in regulating glucose, energy, and lipid homeostasis) [Mus musculus]
Function: physiological function (GPATs play a pivotal role in the regulation of triglyceride and phospholipid synthesis. GPATs play a critical role in the development of obesity, hepatic steatosis, and insulin resistance. Mitochondrial isozyme GPAT1 activity has a huge impact on the regulation of triacylglycerol synthesis, is responsible for 30-50% of the total GPAT activity in the liver and approximately 30% of the total activity in the heart. GPAT1 is regulated at the transcriptional and posttranscriptional levels, and is highly expressed in adipose tissues and liver cells. GPAT1 plays a substantial role in modulating the cytokine production and proliferation of murine T-lymphocytes. Mitochondrial GPAT1 is a critical regulator of triacylglycerol metabolism and systemic energy homeostasis) [Mus musculus]
Expression: down-regulated (the expression of mitochondrial GPAT, both at the mRNA and protein levels, is downregulated when targeted by upregulated miRNAs, such as miR-23b, in Epstein-Barr virus-infected B-cells under several culture conditions) [Homo sapiens]; up-regulated (carbohydrate response element-binding protein (ChREBP) and sterol regulatory element-binding protein-1c (SREBP-1c) are involved in the transcriptional upregulation of GPAT1 levels under increased dietary intake of carbohydrate and increased levels of insulin in plasma) [Mus musculus, Homo sapiens]; up-regulated (GPAT3 mRNA expression is significantly upregulated (about 60fold) during 3T3-L1 adipocyte differentiation. GPAT3 expression is also upregulated by TSH) [Mus musculus]; up-regulated (retinoic acid activates GPAT2 expression in TM4 cells in vitro. GPAT2 mRNA expression is increased and the content of triacylglycerol is significantly elevated in testis during sexual maturation in mice) [Mus musculus]
Localisation: endoplasmic reticulum membrane [Mus musculus, Homo sapiens]; microsome [Mus musculus, Homo sapiens]; mitochondrial outer membrane [Mus musculus, Homo sapiens]; mitochondrial outer membrane (GPAT1 possesses a conserved acyltransferase domain and two transmembrane domains, with the N- and C-terminal domains facing the cytosol, and forms a stem loop structure in the mitochondrial intermembrane space. The active site of acyltransferase is close to the N-terminal domain toward the cytosol, while the C-terminal domain is suggested to have a regulatory function) [Mus musculus, Homo sapiens]; analysis of subcellular localization of GPAT isozymes, overview. Isozymes GPAT1 and GPAT2 are localized in the mitochondrial outer membrane, and isozymes GPAT3 and GPAT4 are localized in the endoplasmic reticulum membrane [Mus musculus, Homo sapiens]
Source tissue: 3T3-L1 cell [Mus musculus]; adipocyte (the expression of GPAT2 is downregulated when 3T3-L1 cells differentiate into adipocytes, while GPAT1, 3, and 4 are upregulated (10fold, over 60, and 5fold, respectively)) [Mus musculus]; adipocyte (the expression of GPAT2 is downregulated when 3T3-L1 cells differentiate into adipocytes, while GPAT1, 3, and 4 are upregulated 10fold, over 60fold, and 5fold, respectively) [Mus musculus]; adipose tissue [Mus musculus, Homo sapiens]; adipose tissue (brown and white, high expression level) [Mus musculus, Homo sapiens]; brain [Mus musculus, Homo sapiens]; brown adipose tissue [Mus musculus, Homo sapiens]; carcinoma cell (isozyme GPAT2 is highly expressed in several cancer types (such as lung, melanoma, breast, and prostate cancer) and cancer-derived human cell lines) [Homo sapiens]; heart [Mus musculus, Homo sapiens]; hepatocyte [Mus musculus]; intestine [Mus musculus, Homo sapiens]; kidney [Homo sapiens, Mus musculus]; liver [Mus musculus, Homo sapiens]; liver (high expression level) [Mus musculus, Homo sapiens]; liver (GPAT4 accounts for the primary microsomal GPAT activity in liver) [Mus musculus, Homo sapiens]; mammary gland (during lactation, GPAT4 mRNA is highly expressed in mammary gland epithelium, but not in the surrounding adipocytes of breast tissue) [Mus musculus, Homo sapiens]; tissue distribution, overview [Mus musculus, Homo sapiens]; GPAT2 mRNA expression is increased and the content of triacylglycerol is significantly elevated in testis during sexual maturation in mice. Tissue distribution, overview [Mus musculus]; human GPAT3 is abundantly expressed in the kidney, heart, skeletal muscle, and thyroid gland. Tissue distribution, overview [Homo sapiens]; mitochondrial GPAT1 activity is responsible for 30-50% of the total GPAT activity in the liver and approximately 30% of the total activity in the heart. GPAT1 is regulated at the transcriptional and posttranscriptional levels, and is highly expressed in adipose tissues and liver cells. Tissue distribution, overview [Homo sapiens]; muscle [Mus musculus, Homo sapiens]; skeletal muscle [Homo sapiens]; small intestine [Mus musculus, Homo sapiens]; spermatocyte [Mus musculus]; T-lymphocyte [Mus musculus]; testis [Homo sapiens]; testis (GPAT2 is mainly expressed in pachytene spermatocytes of testis) [Mus musculus, Homo sapiens]; testis (GPAT4 is widely expressed postnatally in spermatocytes and around spermatids in mice testis) [Mus musculus]; thyroid gland [Homo sapiens]; TM-4 cell [Mus musculus]; white adipose tissue (low level) [Mus musculus, Homo sapiens]
Variants: construction of GPAT2 knockout mice [Mus musculus]; construction of GPAT4 knockout or null mice. Overexpression of GPAT4 in HEK-293 cells leads to increase the formation of lysophosphatidic acid, phosphatidic acid, and diacylglycerol, while triacylglycerol levels are unchanged. GPAT4-deficient mice have decreased body weight gain and subcutaneous fat pad, lowered hepatic and plasmatic triglycerides levels, and improved insulin resistance compared to controls. In addition, GPAT4-/- mice are protected from dietary-induced obesity (DIO) and the development of insulin resistance in the liver and muscle cells through decreased content of di16:0 PA [Mus musculus]; GPAT activity increases significantly after GPAT3 overexpression in COS-7 cells. The activity of GPAT decreases dramatically with GPAT3-specific siRNA knockdown in 3T3-L1 cells, which directly inhibits lipid synthesis [Mus musculus]; overexpression and knockout of GPAT1 [Mus musculus]
Subunits: GPAT1 possesses a conserved acyltransferase domain and two transmembrane domains, with the N- and C-terminal domains facing the cytosol, and forms a stem loop structure in the mitochondrial intermembrane space. The active site of acyltransferase is close to the N-terminal domain toward the cytosol, while the C-terminal domain is suggested to have a regulatory function [Mus musculus, Homo sapiens]
Molecular weight: 50000 Da [Mus musculus, Homo sapiens]; 52000 Da [Mus musculus, Homo sapiens]; 88000 Da [Homo sapiens]; 89000 Da [Mus musculus]; 94000 Da [Mus musculus, Homo sapiens]
Cloning: GPAT3 overexpression in COS-7 cells [Mus musculus]
Names used: AGPAT10 [Homo sapiens]; AGPAT6 [Mus musculus, Homo sapiens]; AGPAT8 [Homo sapiens]; cancer-testicular antigen [Homo sapiens]; glycerol-3-phosphate acyltransferase [Mus musculus, Homo sapiens]; GPAT1 [Mus musculus, Homo sapiens]; GPAT2 [Mus musculus, Homo sapiens]; GPAT3 [Mus musculus, Homo sapiens]; GPAT3/AGPAT10 [Mus musculus, Homo sapiens]; GPAT4 [Mus musculus, Homo sapiens]; microsomal GPAT3 [Mus musculus, Homo sapiens]; microsomal GPAT3/AGPAT10 [Homo sapiens]; microsomal GPAT4 [Mus musculus, Homo sapiens]; mitochondrial GPAT1 [Mus musculus, Homo sapiens]; mitochondrial GPAT2 [Mus musculus, Homo sapiens]

Yang, S.U.; Kim, J.; Kim, H.; Suh, M.C. Functional characterization of Physcomitrella patens glycerol-3-phosphate acyltransferase 9 and an increase in seed oil content in Arabidopsis by its ectopic expression (2019), Plants (Basel), 8, 284-300 .
Organisms: Physcomitrium patens
Protein: A9SYM2
Natural substrates and products: acyl-CoA + sn-glycerol 3-phosphate -> CoA + 1-acyl-sn-glycerol 3-phosphate
Function: evolution (GPAT9 is the homologue of a microsomal GPAT involved in the production of storage oil in mammalian cells); malfunction (loss-of-function mutant atgpat9 displays a lethal embryo phenotype, suggesting the essential role of GPAT9 in membrane lipid synthesis); metabolism (de novo fatty acid biosynthesis occurs exclusively in plastids, and glycerolipids are synthesized via prokaryotic pathway in the plastids and eukaryotic pathway in the endoplasmic reticulum. The synthesized fatty acyl-acyl carrier protein (ACP) or acyl-CoA is esterified to glycerol-3-phosphate by glycerol-3-phosphate acyltransferase (GPAT), overview. GPAT9 catalyzes the first step in the synthesis of membrane lipids and triacylglycerol (TAG)); physiological function (glycerol-3-phosphate acyltransferase 9 (GPAT9), which catalyzes the synthesis of lysophosphatidic acid (LPA) from a glycerol-3-phosphate and acyl-CoA, is isolated from the moss Physcomitrella patens, which produces high levels of very-long-chain polyunsaturated fatty acids (PUFAs) in protonema and gametophores)
Localisation: endoplasmic reticulum membrane; protoplast
Source tissue: archegonium; gametophore; microspore; the highest expression of PpGPAT9 is detected in the mature sporophyte (SM), followed by the spores. The PpGPAT9 transcript levels are approximately 3fold and 1.6fold higher in 4-week-old and 8-week-old gametophores than in the protonema; protonema; rhizoid; sporophyte (different stages)
Cloning: gene plat2, DNA and amino acid sequence determination and analysis, sequence comparisons and phylogenetic analysis and tree, recombinant expression of eYFP-tagged PpGPAT9 in Nicotiana benthamiana leaf epidermal cell endoplasmic reticulum using Agrobacterium tumefaciens transfection system. Recombinant ectopic expression of PpGPAT9 in Arabidopsis thaliana increasing the seed oil content by approximately 10%. The levels of polyunsaturated fatty acids (18:2, 18:3, and 20:2) and saturated fatty acids (16:0, 18:0, and 20:0) increase by 60% and 43%, respectively, in the storage oil of the transgenic seeds of Arabidopsis thaliana when compared with the wild-type, the transgenic embryos with increased oil content contain larger embryonic cells than the wild-type. Quantitative RT-PCR expression analysis
Application: biotechnology (PpGPAT9 may be another genetic resource to enhance storage oil yields from oilseed crops); nutrition (PpGPAT9 may be another genetic resource to enhance storage oil yields from oilseed crops)
Names used: glycerol-3-phosphate acyltransferase 9; GPAT9; PHYPADRAFT_137573; Ppa GPAT9; PpGPAT9

Nutahara, E.; Abe, E.; Uno, S.; Ishibashi, Y.; Watanabe, T.; Hayashi, M.; Okino, N.; Ito, M. The glycerol-3-phosphate acyltransferase PLAT2 functions in the generation of DHA-rich glycerolipids in Aurantiochytrium limacinum F26-b (2019), PLoS ONE, 14, e0211164 .
Organisms: Aurantiochytrium limacinum, Aurantiochytrium limacinum F26-b
Protein: A0A387K406 (isolated from fallen leaves of Rhizophora mucronata collected at Ishigaki Is., Okinawa, Japan) [Aurantiochytrium limacinum, Aurantiochytrium limacinum F26-b]
Natural substrates and products: acyl-CoA + sn-glycerol 3-phosphate -> CoA + 1-acyl-sn-glycerol 3-phosphate [Aurantiochytrium limacinum, Aurantiochytrium limacinum F26-b]; docosahexaenoyl-CoA + sn-glycerol 3-phosphate -> CoA + 1-docosahexaenoyl-sn-glycerol 3-phosphate [Aurantiochytrium limacinum, Aurantiochytrium limacinum F26-b]
Substrates and products: PLAT2 is a GPAT that transfers DHA to G3P in vivo as well as in vitro, substrate specificity, detailed overview [Aurantiochytrium limacinum, Aurantiochytrium limacinum F26-b]; palmitoyl-CoA + sn-glycerol 3-phosphate -> CoA + palmitoyl-glycerol 3-phosphate [Aurantiochytrium limacinum, Aurantiochytrium limacinum F26-b]
Metals and ions: Mg2+ (required) [Aurantiochytrium limacinum]
Function: evolution (PLAT2 is highly homologous to the GPAT isozymes 3 and 4) [Aurantiochytrium limacinum]; malfunction (GPAT activity is reduced by disruption of the PLAT2 gene in Aurantiochytrium limacinum, resulting in a decrease in DHA-containing lysophosphatidic acid (LPA 22:6). Conversely, overexpression of PLAT2 increases both GPAT activity and LPA 22:6. Overexpression of the PLAT2 gene increases the production of a two DHA-containing diacylglycerol (DG 44:12), followed by an increase in the three DHA-containing triacylglycerol (TG 66:18), two-DHA-containing TG (TG 60:12), and two DHA-containing phosphatidylcholine (PC 44:12). Overexpression of PLAT2 does not increase DHA-free DG (DG32:0), which is preferentially converted to three 16:0-containing TG (TG 48:0) but not two 16:0-containing PC (PC 32:0)) [Aurantiochytrium limacinum]; metabolism (PLAT2 is a rate-limiting enzyme in docosahexaenoic acid (DHA)-rich glycerolipid synthesis in Aurantiochytrium limacinum) [Aurantiochytrium limacinum]; the enzyme sequence contains four acyltransferase motifs, sequence comparisons, overview [Aurantiochytrium limacinum]; physiological function (the glycerol-3-phosphate acyltransferase PLAT2 functions in the generation of docosahexaenoic acid (DHA)-rich glycerolipids in Aurantiochytrium limacinum strain F26-b. DHA-rich glycerolipids are produced from DHA-containing lysophosphatidic acid (LPA 22:6) as a precursor, which is generated by incorporating DHA to glycerol-3-phosphate (G3P) by phospholipid acyltransferase 2 (PLAT2)) [Aurantiochytrium limacinum]
Localisation: membrane (the enzyme sequence contains three possible transmembrane domains) [Aurantiochytrium limacinum]
Variants: disruption and overexpression of the PLAT2 in Aurantiochytrium limacinum leading to reduced and increased enzyme activity, i.e. plat2-disruption mutant (plat2-KO) and plat2-overexpression mutant (plat2-OE), respectively, overview. The plat2 KO vector, which contains the promoter, hygromycin B phosphotransferase gene (hygromycin resistance gene, HygR), and terminator, i.e. HygR cassette [Aurantiochytrium limacinum]
Subunits: x * 77200, about, sequence calculation [Aurantiochytrium limacinum]
pH optimum: 7.5 (assay at) [Aurantiochytrium limacinum]
Temperature optimum: 25 °C (assay at) [Aurantiochytrium limacinum]
Cloning: gene plat2, DNA and amino acid sequence determination and analysis, the sequence of plat2 from Aurantiochytrium limacinum strain ATCC MYA-1381 is used for screening, sequence comparisons and phylogenetic tree, recombinant overexpression in Saccharoymces cerevisiae strain INVSc1, functional recombinant overexpression of FLAG-tagged enzyme in Aurantiochytrium limacinum strain F26-b, subcloning in Escherichia coli strain JM109 [Aurantiochytrium limacinum]
Names used: G3P acyltransferase [Aurantiochytrium limacinum]; glycerol-3-phosphate acyltransferase [Aurantiochytrium limacinum]; GPAT [Aurantiochytrium limacinum]; PLAT2 [Aurantiochytrium limacinum]